Schematic illustration vitamin D synthesis pathway and signalling mechanisms relevant to PAD formation
Vitamin D as A Protector of Arterial Health: Potential Role in Peripheral Arterial Disease Formation. Smriti Murali Krishna. Int J Mol Sci. 2019 Oct;20(19):4907. PMC6801787, F1

Schematic illustration vitamin D synthesis pathway and signalling mechanisms relevant to PAD formation. The main forms of vitamin D in nature are vitamin D3 (cholecalciferol) that is synthesized in the skin of animals and humans in response to sunlight and obtained through diet. The vitamin D3 travels in the circulation bound to DBP. Vitamin D must undergo several hydroxylation steps to become an active metabolite. The synthetic pathway involves 25- and 1-alpha-hydroxylation of vitamin D3 and D2, in the liver and kidney, respectively. The first hydroxylation occurs in the liver resulting in the formation of 25(OH)D3 or calcidiol and the second hydroxylation occurs mainly within the kidneys and intestinal epithelial cells and immune cells and generates the most biologically active hormonal form of vitamin D: 1, 25(OH)2D, or calcitriol. The biologically active form of vitamin D3 is involved in the regulation of numerous cell cycle regulatory mechanisms protecting the vasculature from pathological conditions. Abbreviations: Ca2+, calcium; DBP, vitamin D binding protein; PAD, peripheral arterial disease; Vit D3, vitamin D3.

Automatic matches of the figure's words to Homo sapiens gene names (unchecked): VIT, DBP, CYP27A1, CYP27B1
